Reaction: S-adenosyl-L-homocysteine + (S)-cis-N-methylscoulerine = (S)-scoulerine + S-adenosyl-L-methionine
Mass and charge balanced.

The same reaction in each source database:
- Rhea: (S)-scoulerine + S-adenosyl-L-methionine = (S)-cis-N-methylscoulerine + S-adenosyl-L-homocysteine

Names: pavine N-methyltransferase
EC numbers: 2.1.1.300 (pavine N-methyltransferase)
Source identifiers: Rhea 76051
MetaNetX MNXR202394
